Scamp3 (MGI:MGI:1346346)
GO-CAM causal activity model. Organism: Mus musculus.

Annotated activities:
- Scamp3 acts causally upstream of or within intracellular protein transport [author statement supported by traceable reference: PMID 11042173]
- Scamp3 acts causally upstream of or within response to retinoic acid (occurs in embryo; occurs in stem cell) [direct assay: PMID 18400104]
- Scamp3 acts causally upstream of or within obsolete response to organic substance [direct assay: PMID 18400104]
Other statements:
- Scamp3 (located in Golgi membrane) [direct assay: PMID 11042173]